Signed pathway graph from NCI-PID. Organism: Homo sapiens.

- NEF activates or gives rise to (+) TNFR1A/Caspase 2/TNF-alpha/FADD/TRADD/RIP/cIAP2/TRAF1/TRAF2/Ask1/RAIDD; FAS/FADD/DAXX/Ask1/Caspase 8/Caspase 8/FASLG
- NF-kappa-B/RelA/I kappa B alpha/ubiquitin activates transcription of (+) BIRC3
- NF-kappa-B/RelA/I kappa B alpha/ubiquitin promotes (+) protein ubiquitination (process)
- BIRC3 activates or gives rise to (+) CASP7; CASP3; APAF-1/Caspase 9
- TCRz/NEF is a complex of NEF, CD247
- TCRz/NEF activates transcription of (+) FASLG
- CFLAR inhibits (-) Caspase 8 (4 units)
- DFFA promotes (+) degradation (process)
- DFFB promotes (+) degradation (process)
- FAS/FADD/DAXX/Ask1/Caspase 8/Caspase 8/FASLG is a complex of FAS/FADD/DAXX/Ask1/Caspase 8/Caspase 8, FASLG
- FAS/FADD/DAXX/Ask1/Caspase 8/Caspase 8/FASLG activates or gives rise to (+) MAP2K7; Caspase 8 (4 units); BID
- BID activates or gives rise to (+) CYCS
- CYCS activates or gives rise to (+) APAF-1/Caspase 9
- APAF-1/Caspase 9 activates or gives rise to (+) CASP7; CASP3; CASP6
- Caspase 8 (4 units) activates or gives rise to (+) CASP3; CASP7; CASP6
- CASP6 promotes (+) degradation (process)
- CASP7 promotes (+) degradation (process)
- CASP3 promotes (+) degradation (process)
- ICAD/DFFB promotes (+) degradation (process)
- NF-kappa-B/RelA/I kappa B alpha promotes (+) protein ubiquitination (process)
- TNFR1A/BAG4/TNF-alpha is a complex of TNFR1A/BAG4, TNF
- BAG4 is released or formed from CRADD, MAP3K5, TRAF2, TRAF1, BIRC3, RIPK1, TRADD, FADD, TNFR1A/BAG4/TNF-alpha, CASP2
- TNFR1A/Caspase 2/TNF-alpha/FADD/TRADD/RIP/cIAP2/TRAF1/TRAF2/Ask1/RAIDD is a complex of CRADD, MAP3K5, TRAF2, TRAF1, BIRC3, RIPK1, TRADD, FADD, TNFR1A/BAG4/TNF-alpha, CASP2
- TNFR1A/Caspase 2/TNF-alpha/FADD/TRADD/RIP/cIAP2/TRAF1/TRAF2/Ask1/RAIDD activates or gives rise to (+) NIK; MAP2K7
- MAP2K7 activates or gives rise to (+) MAPK8
- MAPK8 activates or gives rise to (+) BCL2
- NIK activates or gives rise to (+) CHUK
- CHUK promotes (+) protein ubiquitination (process)

Genes (28): BAG4, BCL2, BID, BIRC3, CASP2, CASP3, CASP6, CASP7, CD247, CFLAR, CHUK, CRADD, CYCS, DAXX, DFFA, DFFB, FADD, FAS, FASLG, MAP2K7, MAP3K5, MAPK8, RIPK1, S100B, TNF, TRADD, TRAF1, TRAF2

Pathway: HIV-1 Nef: Negative effector of Fas and TNF-alpha